beta-Alanine metabolism in Corynebacterium tuberculostearicum
Subsystem of Corynebacterium tuberculostearicum strain DSM 44922 (BioModels MODEL2407310001), a genome-scale metabolic model of Corynebacterium tuberculostearicum. It holds 3 reactions and 5 genes.
The model assigns no subsystems; reactions are grouped by the KEGG pathway of their KEGG reaction, so a group may be only a fragment of its pathway.

1. 3-Hydroxypropionyl-CoA hydro-lyase (HPHL), EC 4.2.1.116, 4.2.1.17
   3-Hydroxypropionyl-CoA <-> H2O + Propenoyl-CoA  (cytosol)

2. Malonyl-CoA Decarboxylase cytoplasmic (MCD), EC 4.1.1.9
   H+ + Malonyl CoA -> Acetyl-CoA + CO2  (cytosol)
   Genes: WP_179387087.1 and WP_179387452.1 and WP_179387459.1 and WP_179387460.1

3. Pantothenate synthase (PANTS), EC 6.3.2.1
   Beta-Alanine + ATP + (R)-Pantoate -> AMP + H+ + (R)-Pantothenate + Diphosphate  (cytosol)
   Genes: WP_179386990.1

Genes: WP_179387087.1, WP_179387452.1, WP_179387459.1, WP_179387460.1, WP_179386990.1